Reactions of EC class 2.4.1 outside named pathways (BKMS-react) (part 7 of 7)

- alternansucrase (EC 2.4.1.140): [Glc(alpha1-6)Glcalpha(1-3)]n + 2 sucrose = [Glc(alpha1-6)Glcalpha(1-3)]n+2 + 2 beta-D-fructofuranose
   note: natural substrates, generic, polymer
   ids: BRENDA BR44158
- levansucrase (EC 2.4.1.10): sucrose + beta-D-fructofuranosyl-[(2,6)beta-D-fructofuranosyl-]n alpha-D-glucopyranoside = D-glucose + beta-D-fructofuranosyl-[(2,6)beta-D-fructofuranosyl-]n+1 alpha-D-glucopyranoside
   note: natural substrates, polymer
   ids: BRENDA BS407394
- dolichyl-P-Man:Man6GlcNAc2-PP-dolichol alpha-1,2-mannosyltransferase (EC 2.4.1.259): dolichyl beta-D-mannosyl phosphate + D-Man-alpha-(1->2)-D-Man-alpha-(1->2)-D-Man-alpha-(1->3)-[D-Man-alpha-(1->3)-D-Man-alpha-(1->6)]-D-Man-beta-(1->4)-D-GlcNAc-beta-(1->4)-D-GlcNAc-diphosphodolichol = D-Man-alpha-(1->2)-D-Man-alpha-(1->2)-D-Man-alpha-(1->3)-[D-Man-alpha-(1->2)-D-Man-alpha-(1->3)-D-Man-alpha-(1->6)]-D-Man-beta-(1->4)-D-GlcNAc-beta-(1->4)-D-GlcNAc-diphosphodolichol + dolichyl phosphate
   note: natural substrates, polymer
   ids: BRENDA BS410804
- dolichyl-P-Man:Man7GlcNAc2-PP-dolichol alpha-1,6-mannosyltransferase (EC 2.4.1.260): dolichyl beta-D-mannosyl phosphate + D-Man-alpha-(1->2)-D-Man-alpha-(1->2)-D-Man-alpha-(1->3)-[D-Man-alpha-(1->2)-D-Man-alpha-(1->3)-D-Man-alpha-(1->6)]-D-Man-beta-(1->4)-D-GlcNAc-beta-(1->4)-D-GlcNAc-diphosphodolichol = D-Man-alpha-(1->2)-D-Man-alpha-(1->2)-D-Man-alpha-(1->3)-[D-Man-alpha-(1->2)-D-Man-alpha-(1->3)-[D-Man-alpha-(1->6)]-D-Man-alpha-(1->6)]-D-Man-beta-(1->4)-D-GlcNAc-beta-(1->4)-D-GlcNAc-diphosphodolichol + dolichyl phosphate
   note: natural substrates, polymer
   ids: BRENDA BS410802
- dolichyl-P-Man:Man5GlcNAc2-PP-dolichol alpha-1,3-mannosyltransferase (EC 2.4.1.258): dolichyl beta-D-mannosyl phosphate + D-Man-alpha-(1->2)-D-Man-alpha-(1->2)-D-Man-alpha-(1->3)-[D-Man-alpha-(1->6)]-D-Man-beta-(1->4)-D-GlcNAc-beta-(1->4)-D-GlcNAc-diphosphodolichol = D-Man-alpha-(1->2)-D-Man-alpha-(1->2)-D-Man-alpha-(1->3)-[D-Man-alpha-(1->3)-D-Man-alpha-(1->6)]-D-Man-beta-(1->4)-D-GlcNAc-beta-(1->4)-D-GlcNAc-diphosphodolichol + dolichyl phosphate
   note: natural substrates, polymer
   ids: BRENDA BS410805
- dolichyl-phosphate-mannose-protein mannosyltransferase (EC 2.4.1.109): dolichyl phosphate D-mannose + protein AN5660 = dolichyl phosphate + O-D-mannosylprotein
   note: natural substrates, polymer, protein
   ids: BRENDA BS410809
- dolichyl-phosphate-mannose-protein mannosyltransferase (EC 2.4.1.109): dolichyl phosphate D-mannose + alpha-dystroglycan = dolichyl phosphate + O-D-mannosyl-[alpha-dystroglycan]
   note: natural substrates, polymer
   ids: BRENDA BS410808
- dolichyl-phosphate-mannose-protein mannosyltransferase (EC 2.4.1.109): dolichyl phosphate D-mannose + protein Aga2 = dolichyl phosphate + O-D-mannosylprotein Aga2
   note: natural substrates, polymer
   ids: BRENDA BS355226
- dolichyl-phosphate-mannose-protein mannosyltransferase (EC 2.4.1.109): dolichyl phosphate D-mannose + protein Bar1 = dolichyl phosphate + O-D-mannosylprotein Bar1
   note: natural substrates, polymer
   ids: BRENDA BS355224
- dolichyl-phosphate-mannose-protein mannosyltransferase (EC 2.4.1.109): dolichyl phosphate D-mannose + protein chitinase 1 = dolichyl phosphate + O-D-mannosylprotein chitinase 1
   note: natural substrates, polymer
   ids: BRENDA BS355223
- dolichyl-phosphate-mannose-protein mannosyltransferase (EC 2.4.1.109): dolichyl phosphate D-mannose + protein Ggp1/Gas1 = dolichyl phosphate + O-D-mannosylprotein Ggp1/Gas1
   note: natural substrates, polymer
   ids: BRENDA BS355228
- dolichyl-phosphate-mannose-protein mannosyltransferase (EC 2.4.1.109): dolichyl phosphate D-mannose + protein Kex2 = dolichyl phosphate + O-D-mannosylprotein Kex2
   note: natural substrates, polymer
   ids: BRENDA BS355227
- dolichyl-phosphate-mannose-protein mannosyltransferase (EC 2.4.1.109): dolichyl phosphate D-mannose + protein Kre9 = dolichyl phosphate + O-D-mannosylprotein Kre9
   note: natural substrates, polymer
   ids: BRENDA BS355222
- dolichyl-phosphate-mannose-protein mannosyltransferase (EC 2.4.1.109): dolichyl phosphate D-mannose + protein Pir2/hsp150 = dolichyl phosphate + O-D-mannosylprotein Pir2/hsp150
   note: natural substrates, polymer
   ids: BRENDA BS355225
- dolichyl-phosphate-mannose-protein mannosyltransferase (EC 2.4.1.109): dolichyl phosphate D-mannose + ribonuclease 2 = dolichyl phosphate + ribonuclease 2-D-mannose
   note: natural substrates, polymer
   ids: BRENDA BS355229
- dolichyl-phosphate-mannose-protein mannosyltransferase (EC 2.4.1.109): dolichyl phosphate D-mannose + glucoamylase I = dolichyl phosphate + O-D-mannosyl glucoamylase I
   note: natural substrates, polymer
   ids: BRENDA BS386457
- dolichol phosphate-mannose mannosyltransferase (EC 2.4.1.B58): dolichyl beta-D-mannosyl phosphate + protein-bound glycan comprising the first four subunits of the N-linked pentasaccharide attached to the S-layer glycoprotein = dolichyl phosphate + protein-bound glycan comprising the N-linked pentasaccharide attached to the S-layer glycoprotein
   note: natural substrates, polymer
   ids: BRENDA BR51111
- C-mannosyltransferase (EC 2.4.1.B72): dolichyl D-mannosyl phosphate + MIG-21 protein = dolichyl phosphate + C-mannosylated MIG-21 protein
   note: natural substrates, polymer
   ids: BRENDA BS434653
- C-mannosyltransferase (EC 2.4.1.B72): dolichyl D-mannosyl phosphate + UNC-5 protein = dolichyl phosphate + C-mannosylated UNC-5 protein
   note: natural substrates, polymer
   ids: BRENDA BS434654
- beta-1,4-mannooligosaccharide phosphorylase (EC 2.4.1.319): [(1->4)-beta-D-mannosyl]n + phosphate = [(1->4)-beta-D-mannosyl]n-1 + alpha-D-mannose 1-phosphate
   note: natural substrates, generic, polymer
   ids: BRENDA BR50872
- 4-O-beta-D-mannosyl-D-glucose phosphorylase (EC 2.4.1.281): 6-deoxy-D-glucose + alpha-D-mannose 1-phosphate = 4-O-beta-D-mannopyranosyl-6-deoxy-D-glucopyranose + phosphate
   note: natural substrates
   ids: BRENDA BS424612
- 1,2-beta-oligomannan phosphorylase (EC 2.4.1.340): [(1->2)-beta-D-mannosyl]n + phosphate = [(1->2)-beta-D-mannosyl]n-1 + alpha-D-mannose 1-phosphate
   note: natural substrates, generic
   ids: BRENDA BR51708
- 4-O-beta-D-mannosyl-D-glucose phosphorylase (EC 2.4.1.281): 6-deoxy-6-fluoro-D-glucose + alpha-D-mannose 1-phosphate = 4-O-beta-D-mannopyranosyl-6-deoxy-6-fluoro-D-glucopyranose + phosphate
   note: natural substrates
   ids: BRENDA BS424611
- inulosucrase (EC 2.4.1.9): 3 sucrose + sucrose = 3 alpha-D-glucose + (2,1-beta-D-fructosyl)n+1
   note: natural substrates, generic, polymer
   ids: BRENDA BS389832
- cyclomaltodextrin glucanotransferase (EC 2.4.1.19): wheat starch + glycosyl acceptor = alpha-cyclodextrin + beta-cyclodextrin + gamma-cyclodextrin
   note: natural substrates, generic
   ids: BRENDA BS434890
- dolichyl-P-Glc:Glc2Man9GlcNAc2-PP-dolichol alpha-1,2-glucosyltransferase (EC 2.4.1.256): dolichyl beta-D-glucosyl phosphate + D-Glc-alpha-(1->3)-D-Glc-alpha-(1->3)-D-Man-alpha-(1->2)-D-Man-alpha-(1->2)-D-Man-alpha-(1->3)-[D-Man-alpha-(1->2)-D-Man-alpha-(1->3)-[D-Man-alpha-(1->2)-D-Man-alpha-(1->6)]-D-Man-alpha-(1->6)]-D-Man-beta-(1->4)-D-GlcNAc-beta-(1->4)-D-GlcNAc-diphosphodolichol = D-Glc-alpha-(1->2)-D-Glc-alpha-(1->3)-D-Glc-alpha-(1->3)-D-Man-alpha-(1->2)-D-Man-alpha-(1->2)-D-Man-alpha-(1->3)-[D-Man-alpha-(1->2)-D-Man-alpha-(1->3)-[D-Man-alpha-(1->2)-D-Man-alpha-(1->6)]-D-Man-alpha-(1->6)]-D-Man-beta-(1->4)-D-GlcNAc-beta-(1->4)-D-GlcNAc-diphosphodolichol + dolichyl phosphate
   note: natural substrates, polymer
   ids: BRENDA BS410800
- 6G-fructosyltransferase (EC 2.4.1.243): [1-beta-D-fructofuranosyl-(2->1)-]m+1 alpha-D-glucopyranoside + [1-beta-D-fructofuranosyl-(2->1)-]n alpha-D-glucopyranoside = [1-beta-D-fructofuranosyl-(2->1)-]m alpha-D-glucopyranoside + [1-beta-D-fructofuranosyl-(2->1)-]n beta-D-fructofuranosyl-(2->6)-alpha-D-glucopyranoside
   note: natural substrates, polymer
   ids: BRENDA BR48897
- 1,3-alpha-oligoglucan phosphorylase (EC 2.4.1.334): [(1->3)-alpha-D-glucosyl]n + phosphate = [(1->3)-alpha-D-glucosyl]n-1 + beta-D-glucose 1-phosphate
   note: natural substrates, generic, polymer
   ids: BRENDA BR51114
- 1,3-alpha-oligoglucan phosphorylase (EC 2.4.1.334): 3-O-alpha-D-glucopyranosyl-3-O-alpha-D-glucopyranosyl-D-glucopyranose + phosphate = 3-O-alpha-D-glucopyranosyl-D-glucopyranose + beta-D-glucopyranose 1-phosphate
   note: natural substrates
   ids: BRENDA BS427304
- 1,3-alpha-oligoglucan phosphorylase (EC 2.4.1.334): 3-O-alpha-D-glucopyranosyl-3-O-alpha-D-glucopyranosyl-3-O-alpha-D-glucopyranosyl-D-glucopyranose + phosphate = 3-O-alpha-D-glucopyranosyl-3-O-alpha-D-glucopyranosyl-D-glucopyranose + beta-D-glucopyranose 1-phosphate
   note: natural substrates
   ids: BRENDA BS427303
- 1,4-alpha-glucan 6-alpha-glucosyltransferase (EC 2.4.1.24): D-glucose = glucose oligomers
   note: natural substrates, generic, polymer
   ids: BRENDA BS322526
- cyclomaltodextrin glucanotransferase (EC 2.4.1.19): soluble starch + glycosyl acceptor = Schardinger dextrins
   note: natural substrates, generic
   ids: BRENDA BS322289
- diglucosyl diacylglycerol synthase (1,6-linking) (EC 2.4.1.315): UDP-alpha-D-glucose + 1,2-diacyl-3-O-(alpha-D-glucopyranosyl)-sn-glycerol = 1,2-diacyl-3-O-[alpha-D-glucopyranosyl-(1->6)-O-alpha-D-glucopyranosyl]-sn-glycerol + UDP
   note: natural substrates, generic
   ids: BRENDA BS425070
- xyloglucan 4-glucosyltransferase (EC 2.4.1.168): UDP-D-glucose + xyloglucan = UDP + glucosylxyloglucan
   note: natural substrates, polymer
   ids: BRENDA BS370365
- anthocyanidin 3-O-coumaroylrutinoside 5-O-glucosyltransferase (EC 2.4.1.296): UDP-alpha-D-glucose + delphinidin 3-O-(4-coumaroyl)-rutinoside = UDP + delphinidin 3-O-(4-coumaroyl)-rutinoside 5-O-beta-D-glucoside
   note: natural substrates
   ids: BRENDA BS422097
- phlorizin synthase (EC 2.4.1.357): UDP-alpha-D-glucose + phloretin = UDP + trilobatin
   note: natural substrates
   ids: BRENDA BS444420
- glycogen(starch) synthase (EC 2.4.1.11): UDP-alpha-D-glucose + [(1->4)-alpha-D-glucosyl]n-[glycogenin] = UDP + [(1,4)-alpha-D-glucosyl]n+1 + glycogenin
   note: natural substrates, generic
   ids: BRENDA BS444008
- DNA alpha-glucosyltransferase (EC 2.4.1.26): UDPglucose + 5-hydroxymethylcytosine containing DNA = UDP + alpha-glucosyl-5-hydroxymethylcytosine containing DNA
   note: natural substrates, nucleotide
   ids: BRENDA BR44207
- DNA beta-glucosyltransferase (EC 2.4.1.27): UDP-alpha-D-glucose + 5-hydroxymethylcytosine containing DNA = UDP + beta-D-glucosyl-5-hydroxymethylcytosine containing DNA
   note: natural substrates, nucleotide
   ids: BRENDA BR44208
- glycogenin glucosyltransferase (EC 2.4.1.186): UDP-alpha-D-glucose + glycogenin-2 = UDP + alpha-D-glucosylglycogenin-2
   note: natural substrates
   ids: BRENDA BS434837
- flavonol-3-O-glucoside glucosyltransferase (1-6 bonding) (EC 2.4.1.B78): UDP-glucose + a flavonol 3-O-beta-D-glucoside = UDP + a flavonol 3-O-beta-D-glucosyl-(1->6)-beta-D-glucoside
   note: natural substrates, generic
   ids: BRENDA BR53144
- cinnamate beta-D-glucosyltransferase (EC 2.4.1.177): UDP-glucose + gentisate = UDP + gentisoyl beta-D-glucoside
   note: natural substrates
   ids: BRENDA BS457323
- sterol 27-beta-glucosyltransferase (EC 2.4.1.385): UDP-alpha-D-glucose + 27beta-hydroxywithanone = UDP + 27beta-hydroxywithanone 27-beta-D-glucoside
   note: natural substrates
   ids: BRENDA BS460248
- sterol 27-beta-glucosyltransferase (EC 2.4.1.385): UDP-alpha-D-glucose + 5alpha,6beta,17alpha,27beta-tetrahydroxywithanolide = UDP + 5alpha,6beta,17alpha,27beta-tetrahydroxywithanolide 27-beta-D-glucoside
   note: natural substrates
   ids: BRENDA BS460249
- glucosyl-3-phosphoglycerate synthase (EC 2.4.1.266): UDP-glucose + 3-phospho-D-glycerate = UDP + 2-O-(alpha-D-glucosyl)-3-phospho-D-glycerate
   note: natural substrates
   ids: BRENDA BS411055
- trans-zeatin O-beta-D-glucosyltransferase (EC 2.4.1.203): UDP-glucose + trans-zeatin = UDP + 9-beta-D-glucosyl-trans-zeatin
   note: natural substrates
   ids: BRENDA BS457338
- diglucosyl diacylglycerol synthase (1,6-linking) (EC 2.4.1.315): UDP-alpha-D-glucose + 1,2-diacyl-3-O-[alpha-D-glucopyranosyl-(1->6)-O-alpha-D-glucopyranosyl]-sn-glycerol = 1,2-diacyl-3-O-[alpha-D-glucopyranosyl-(1->6)-alpha-D-glucopyranosyl-(1->6)-O-alpha-D-glucopyranosyl]-sn-glycerol + UDP
   note: natural substrates, generic
   ids: BRENDA BS425071
- glucosyltransferase Waag (EC 2.4.1.B64): UDP-alpha-D-glucose + alpha-L-glycero-D-manno-heptosyl-(1->3)-alpha-L-glycero-D-manno-heptosyl-(1->5)-[(3-deoxy-alpha-D-manno-oct-2-ulopyranosylonate)-(2->4)]-(3-deoxy-alpha-D-manno-oct-2-ulopyranosylonate)-(2->6)-2-deoxy-3-O-[(3R)-3-(tetradecanoyloxy)tetradecanoyl]-2-[[(3R)-3-(dodecanoyloxy)tetradecanoyl]amino]-4-O-phospho-beta-D-glucopyranosyl-(1->6)-2-deoxy-3-O-[(3R)-3-hydroxytetradecanoyl]-2-[[(3R)-3-hydroxytetradecanoyl]amino]-1-O-phosphono-alpha-D-glucopyranose = UDP + beta-D-glucosyl-(1->3)-alpha-L-glycero-D-manno-heptosyl-(1->3)-alpha-L-glycero-D-manno-heptosyl-(1->5)-[(3-deoxy-alpha-D-manno-oct-2-ulopyranosylonate)-(2->4)]-(3-deoxy-alpha-D-manno-oct-2-ulopyranosylonate)-(2->6)-2-deoxy-3-O-[(3R)-3-(tetradecanoyloxy)tetradecanoyl]-2-[[(3R)-3-(dodecanoyloxy)tetradecanoyl]amino]-4-O-phospho-beta-D-glucopyranosyl-(1->6)-2-deoxy-3-O-[(3R)-3-hydroxytetradecanoyl]-2-[[(3R)-3-hydroxytetradecanoyl]amino]-1-O-phosphono-alpha-D-glucopyranose
   note: natural substrates
   ids: BRENDA BS427555
- cinnamate beta-D-glucosyltransferase (EC 2.4.1.177): UDP-glucose + sorbate = UDP + sorboyl beta-D-glucoside
   note: natural substrates
   ids: BRENDA BS457335
- cellulose synthase (UDP-forming) (EC 2.4.1.12): UDP-alpha-D-glucose + [(1->4)-beta-D-glucosyl]n = UDP + [(1->4)-beta-D-glucosyl]n+1
   note: natural substrates, generic, polymer
   ids: BRENDA BR47445
- N,N'-diacetylbacillosaminyl-diphospho-undecaprenol alpha-1,3-glucosyltransferase (EC 2.4.1.B69): UDP-alpha-D-glucose + N,N'-diacetyl-alpha-D-bacillosaminyl-diphospho-tritrans,heptacis-undecaprenol = UDP + alpha-D-glucosaminyl-(1->3)-N,N'-diacetyl-alpha-D-bacillosaminyl-diphospho-tritrans,heptacis-undecaprenol
   note: natural substrates
   ids: BRENDA BR51670
- cis-zeatin O-beta-D-glucosyltransferase (EC 2.4.1.215): UDP-glucose + cis-zeatin = UDP + 9-beta-D-glucosyl-cis-zeatin
   note: natural substrates
   ids: BRENDA BS457319
- small GTPase glucosyltransferase (EC 2.4.1.B62): UDP-alpha-D-glucose + RhoA = UDP + D-glucosyl-RhoA
   note: natural substrates
   ids: BRENDA BS427561
- anthocyanidin 3-O-glucoside 5-O-glucosyltransferase (EC 2.4.1.298): UDP-alpha-D-glucose + cyanidin 3-O-(6-O-malonyl)-beta-D-glucoside = UDP + cyanidin 3-O-beta-D-glucosyl-5-O-(6-O-malonyl)-beta-D-glucoside
   note: natural substrates
   ids: BRENDA BS422094
- alpha-1,4-glucan synthase (EC 2.4.1.B3): UDP-glucose + [alpha-D-glucosyl-(1-3)]n = UDP + alpha-1,4-glucosyl-[alpha-D-glucosyl-(1-3)]n
   note: natural substrates, generic, polymer
   ids: BRENDA BR49078
- sterol 3beta-glucosyltransferase (EC 2.4.1.173): UDP-glucose + poriferasterol = UDP + poriferasterol 3-beta-glucoside
   note: natural substrates
   ids: BRENDA BS370445
- procollagen glucosyltransferase (EC 2.4.1.66): UDP-alpha-D-glucose + [procollagen]-(5R)-5-O-(beta-D-galactosyl)-5-hydroxy-L-lysine = UDP + [procollagen]-(5R)-5-O-[alpha-D-glucosyl-(1->2)-beta-D-galactosyl]-5-hydroxy-L-lysine
   note: natural substrates
   ids: BRENDA BR47401
- cyanohydrin beta-glucosyltransferase (EC 2.4.1.85): UDP-glucose + 4-hydroxymandelonitrile = UDP + (S)-4-hydroxymandelonitrile beta-D-glucoside
   note: natural substrates
   ids: BRENDA BS377998
- acylphloroglucinol glucosyltransferase (EC 2.4.1.358): UDP-alpha-D-glucose + 3-methyl-1-(2,4,6-trihydroxyphenyl)butan-1-one = UDP + 3,5-dihydroxy-2-(3-methylbutanoyl)phenyl beta-D-glucopyranoside + 3,5-dihydroxy-4-(3-methylbutanoyl)phenyl beta-D-glucopyranoside
   note: natural substrates
   ids: BRENDA BS444418
- acylphloroglucinol glucosyltransferase (EC 2.4.1.358): UDP-alpha-D-glucose + 2-methyl-1-(2,4,6-trihydroxyphenyl)propan-1-one = UDP + 3,5-dihydroxy-4-(2-methylpropanoyl)phenyl beta-D-glucopyranoside + 3,5-dihydroxy-2-(2-methylpropanoyl)phenyl beta-D-glucopyranoside
   note: natural substrates
   ids: BRENDA BS444417
- scopoletin glucosyltransferase (EC 2.4.1.128): UDP-glucose + kaempferol = UDP + kaempferol 3,7-diglucoside
   note: natural substrates
   ids: BRENDA BS457327
- flavanone 7-O-beta-glucosyltransferase (EC 2.4.1.185): UDP-glucose + a flavone = UDP + a flavone 7-O-beta-D-glucoside
   note: natural substrates, generic
   ids: BRENDA BS457315
- glucosyl-DNA beta-glucosyltransferase (EC 2.4.1.28): UDP-alpha-D-glucose + beta-D-glucosyl-5-hydroxymethylcytosine containing DNA = UDP + beta-D-glucosyl-beta-D-glucosyl-5-hydroxymethylcytosine containing DNA
   note: natural substrates, nucleotide
   ids: BRENDA BR44209
- xyloglucan 4-glucosyltransferase (EC 2.4.1.168): UDP-D-glucose +  Xylalpha(1-6)Glcbeta(1-4)(Xylalpha(1-6))Glcbeta(1-4)(Xylalpha(1-6))Glcbeta-R = UDP + Glcbeta(1-4)(Xylalpha(1-6))Glcbeta(1-4)(Xylalpha(1-6))Glcbeta(1-4)(Xylalpha(1-6))Glcbeta-R
   note: natural substrates, generic
   ids: BRENDA BR44172
- glycogen(starch) synthase (EC 2.4.1.11): UDP-glucose + glycogen = glycogen + UDP
   note: natural substrates, generic
   ids: BRENDA BS321967
- apigenin 4'-O-glucosyltransferase (EC 2.4.1.B84): UDP-D-glucose + apigenin = UDP + apigenin 4'-O-glucoside
   note: natural substrates
   ids: BRENDA BR53157
- monoglucosyldiacylglycerol synthase (EC 2.4.1.336): UDP-alpha-D-glucose + 1,2-dipalmitoyl-sn-glycerol = UDP + 1,2-dipalmitoyl-3-O-(beta-D-glucopyranosyl)-sn-glycerol
   note: natural substrates
   ids: BRENDA BS432969
- D-Glc-alpha-1-diphosphoundecaprenol 4-beta-glucosyltransferase (EC 2.4.1.B9): UDP-glucose + D-Glc-alpha-1-diphospho-dicis,octatrans-undecaprenol = UDP + D-Glc-beta-(1->4)-Glc-alpha-1-diphospho-ditrans,octacis-undecaprenol
   note: natural substrates
   ids: BRENDA BR49257
- phenol beta-glucosyltransferase (EC 2.4.1.35): UDPglucose + lipophosphoglycan = UDP + glycosylated lipophosphoglycan
   note: natural substrates
   ids: BRENDA BS322707
- gallate 1-beta-glucosyltransferase (EC 2.4.1.136); cinnamate beta-D-glucosyltransferase (EC 2.4.1.177): UDP-glucose + protocatechuate = UDP + protocatechuoyl beta-D-glucoside
   note: natural substrates
   ids: BRENDA BS457332
- glucosyl-DNA beta-glucosyltransferase (EC 2.4.1.28): UDP-glucose + glucosylhydroxymethylcytosine residue in DNA = UDP + beta-D-glucosyl-beta-D-glucosyl-hydroxymethylcytosine containing DNA
   note: natural substrates, generic, nucleotide
   ids: BRENDA BS370373
- GalNAc5-diNAcBac-PP-undecaprenol beta-1,3-glucosyltransferase (EC 2.4.1.293): UDP-alpha-D-glucose + [GalNAc-alpha-(1->4)]4-GalNAc-alpha-(1->3)-Bac2,4diNAc-diphospho-tritrans,heptacis-undecaprenol = UDP + [GalNAc-alpha-(1->4)]2-[Glc-beta-(1->3)]-[GalNAc-alpha-(1->4)]2-GalNAc-alpha-(1->3)-Bac2,4diNAc-diphospho-tritrans,heptacis-undecaprenol
   note: natural substrates
   ids: BRENDA BS419618
- GalNAc5-diNAcBac-PP-undecaprenol beta-1,3-glucosyltransferase (EC 2.4.1.293): UDP-alpha-D-glucose + [GalNAc-alpha-(1->4)]4-GalNAc-alpha-(1->3)-diNAcBac-diphospho-tritrans,heptacis-undecaprenol = UDP + [GalNAc-alpha-(1->4)]2-[Glc-beta-(1->3)]-[GalNAc-alpha-(1->4)]2-GalNAc-alpha-(1->3)-diNAcBac-diphospho-tritrans,heptacis-undecaprenol
   note: natural substrates
   ids: BRENDA BR50293
- anthocyanidin 3-O-coumaroylrutinoside 5-O-glucosyltransferase (EC 2.4.1.296): UDP-alpha-D-glucose + delphinidin 3-O-[2-O-(4-coumaroyl)-alpha-L-rhamnosyl-(1->6)-beta-D-glucoside] = UDP + delphinidin 3-O-[2-O-(4-coumaroyl)-alpha-L-rhamnosyl-(1->6)-beta-D-glucoside] 5-O-beta-D-glucoside
   note: natural substrates
   ids: BRENDA BS422099
- anthocyanidin 3-O-coumaroylrutinoside 5-O-glucosyltransferase (EC 2.4.1.296): UDP-alpha-D-glucose + petunidin 3-O-[2-O-(4-coumaroyl)-alpha-L-rhamnosyl-(1->6)-beta-D-glucoside] = UDP + petunidin 3-O-[2-O-(4-coumaroyl)-alpha-L-rhamnosyl-(1->6)-beta-D-glucoside] 5-O-beta-D-glucoside
   note: natural substrates
   ids: BRENDA BS422104
- small GTPase glucosyltransferase (EC 2.4.1.B62): UDP-alpha-D-glucose + Ras GTPase = UDP + D-glucosyl-[Ras GTPase]
   note: natural substrates
   ids: BRENDA BS457289
- 13-hydroxydocosanoate 13-beta-glucosyltransferase (EC 2.4.1.158): UDPglucose + 13-(beta-D-glucopyranosyl)oxydocosanoic acid methyl ester = UDP + 13-[(2'-O-beta-D-glucopyranosyl-beta-D-glucopyranosyl)oxy]docosanoic acid methyl ester
   note: natural substrates
   ids: BRENDA BS322091
- limonoid glucosyltransferase (EC 2.4.1.210): UDP-glucose + ichangin = glucosyl-ichangin + UDP
   note: natural substrates
   ids: BRENDA BS457324
- limonoid glucosyltransferase (EC 2.4.1.210): UDP-glucose + obacunone = glucosyl-obacunone + UDP
   note: natural substrates
   ids: BRENDA BS457331
- small GTPase glucosyltransferase (EC 2.4.1.B62): UDP-alpha-D-glucose + a small GTPase = UDP + D-glucosyl-[a small GTPase]
   note: natural substrates, generic, protein
   ids: BRENDA BR51115
- small GTPase glucosyltransferase (EC 2.4.1.B62): UDP-alpha-D-glucose + H-Ras = UDP + D-glucosyl-H-Ras
   note: natural substrates
   ids: BRENDA BS427559
- small GTPase glucosyltransferase (EC 2.4.1.B62): UDP-alpha-D-glucose + Rap2A = UDP + D-glucosyl-Rap2A
   note: natural substrates
   ids: BRENDA BS427560
- flavanone 7-O-beta-glucosyltransferase (EC 2.4.1.185): UDP-alpha-D-glucose + 4',5',7-trihydroxyflavanone = UDP + 4',5',7-trihydroxyflavanone 7-O-beta-D-glucoside
   note: natural substrates
   ids: BRENDA BS322275
- monoglucosyldiacylglycerol synthase (EC 2.4.1.336): UDP-alpha-D-glucose + 1-oleoyl-2-palmitoyl-sn-glycerol = UDP + 1-oleoyl-2-palmitoyl-3-O-(beta-D-glucopyranosyl)-sn-glycerol
   note: natural substrates
   ids: BRENDA BS432970
- EGF-domain serine glucosyltransferase (EC 2.4.1.376): UDP-alpha-D-glucose + [factor IX protein with EGF-like domain]-L-serine = UDP + [factor IX protein with EGF-like domain]-3-O-(beta-D-glucosyl)-L-serine
   note: natural substrates
   ids: BRENDA BS454671
- EGF-domain serine glucosyltransferase (EC 2.4.1.376): UDP-alpha-D-glucose + [factor VII protein with EGF-like domain]-L-serine = UDP + [factor VII protein with EGF-like domain]-3-O-(beta-D-glucosyl)-L-serine
   note: natural substrates
   ids: BRENDA BS454672
- EGF-domain serine glucosyltransferase (EC 2.4.1.376): UDP-alpha-D-glucose + [Notch protein with EGF-like domain]-L-serine = UDP + [Notch protein with EGF-like domain]-3-O-(beta-D-glucosyl)-L-serine
   note: natural substrates
   ids: BRENDA BS454673
- EGF-domain serine glucosyltransferase (EC 2.4.1.376): UDP-alpha-D-glucose + [Notch1 protein with EGF-like domain 11]-L-serine435 = UDP + [Notch1 protein with EGF-like domain 11]-3-O-(beta-D-glucosyl)-L-serine435
   note: natural substrates
   ids: BRENDA BS454674
- EGF-domain serine glucosyltransferase (EC 2.4.1.376): UDP-alpha-D-glucose + [Notch1 protein with EGF-like domain]-L-serine = UDP + [Notch1 protein with EGF-like domain]-3-O-(beta-D-glucosyl)-L-serine
   note: natural substrates
   ids: BRENDA BS454675
- EGF-domain serine glucosyltransferase (EC 2.4.1.376): UDP-alpha-D-glucose + [Notch2 protein with EGF-like domain]-L-serine = UDP + [Notch2 protein with EGF-like domain]-3-O-(beta-D-glucosyl)-L-serine
   note: natural substrates
   ids: BRENDA BS454676
- EGF-domain serine glucosyltransferase (EC 2.4.1.376): UDP-alpha-D-glucose + [Notch3 protein with EGF-like domain 10]-L-serine435 = UDP + [Notch3 protein with EGF-like domain 10]-3-O-(beta-D-glucosyl)-L-serine435
   note: natural substrates
   ids: BRENDA BS454677
- apigenin 4'-O-glucoside 7-O-glucosyltransferase (EC 2.4.1.B85): UDP-alpha-D-glucose + apigenin 4'-O-glucoside = UDP + apigenin 7,4'-O-diglucoside
   note: natural substrates
   ids: BRENDA BR53158
- small GTPase glucosyltransferase (EC 2.4.1.B62): UDP-alpha-D-glucose + human Ras-GTPase = UDP + D-glucosyl-[human Ras-GTPase]
   note: natural substrates
   ids: BRENDA BS457283
- small GTPase glucosyltransferase (EC 2.4.1.B62): UDP-alpha-D-glucose + murine Rho GTPase = UDP + D-glucosyl-[murine Rho GTPase]
   note: natural substrates
   ids: BRENDA BS457284
- small GTPase glucosyltransferase (EC 2.4.1.B62): UDP-alpha-D-glucose + Rac GTPase = UDP + D-glucosyl-[Rac GTPase]
   note: natural substrates
   ids: BRENDA BS457285
- small GTPase glucosyltransferase (EC 2.4.1.B62): UDP-alpha-D-glucose + Rac1 GTPase = UDP + D-glucosyl-[Rac1 GTPase]
   note: natural substrates
   ids: BRENDA BS457286
- small GTPase glucosyltransferase (EC 2.4.1.B62): UDP-alpha-D-glucose + Ral GTPase = UDP + D-glucosyl-[Ral GTPase]
   note: natural substrates
   ids: BRENDA BS457287
- small GTPase glucosyltransferase (EC 2.4.1.B62): UDP-alpha-D-glucose + Rap GTPase = UDP + D-glucosyl-[Rap GTPase]
   note: natural substrates
   ids: BRENDA BS457288
- anthocyanidin 3-O-glucoside 5-O-glucosyltransferase (EC 2.4.1.298): UDP-alpha-D-glucose + pelargonidin 3-O-(6-O-malonyl)-beta-D-glucoside = UDP + pelargonidin 3-O-(6-O-malonyl)-beta-D-glucosyl-5-O-beta-D-glucoside
   note: natural substrates
   ids: BRENDA BS422103
- DNA beta-glucosyltransferase (EC 2.4.1.27): UDP-D-glucose + 5-hydroxymethyl cytosine = UDP + 5-hydroxymethyl cytosine beta-D-glucoside
   note: natural substrates
   ids: BRENDA BS375343
- phosphopolyprenol glucosyltransferase (EC 2.4.1.78): UDP-glucose + ficaprenol phosphate = UDP + ficaprenolphosphate-glucose
   note: natural substrates
   ids: BRENDA BS322957
- apigenin 4'-O-glucoside 7-O-glucosyltransferase (EC 2.4.1.B85): UDP-alpha-D-glucose + apigenin 4'-O-beta-D-glucoside = UDP + apigenin 4',7-O-beta-D-diglucoside
   note: natural substrates
   ids: BRENDA BR53203
- sterol 27-beta-glucosyltransferase (EC 2.4.1.385): UDP-alpha-D-glucose + 17alpha-hydroxywithaferin A = UDP + 17alpha-hydroxywithaferin-A-27-beta-D-glucoside
   note: natural substrates
   ids: BRENDA BS460247
- cyclomaltodextrin glucanotransferase (EC 2.4.1.19): alpha-1,4-glucan + glycosyl acceptor = cyclodextrins
   note: natural substrates, generic, polymer
   ids: BRENDA BS322291
- galactolipid galactosyltransferase (EC 2.4.1.184): 2 a 1,2-diacyl-3-O-(beta-D-galactosyl)-sn-glycerol = a 1,2-diacyl-3-O-[beta-D-galactosyl-(1->6)-beta-D-galactosyl]-sn-glycerol + a 1,2-diacyl-sn-glycerol
   note: natural substrates, generic
   ids: BRENDA BR44180
- xyloglucan:xyloglucosyl transferase (EC 2.4.1.207): mixed-linkage (1->3,1->4)-beta-D-glucan = xyloglucan oligosaccharide
   note: natural substrates, polymer
   ids: BRENDA BS398944
- glucuronosyltransferase (EC 2.4.1.17): UDP-glucuronate + ethanol = UDP + ethyl beta-D-glucuronoside
   note: natural substrates
   ids: BRENDA BS434869
- alpha,alpha-trehalose phosphorylase (EC 2.4.1.64): D-galactose + beta-D-glucose 1-phosphate = lactotrehalose + phosphate
   note: natural substrates
   ids: BRENDA BS434642
- 1,4-alpha-glucan branching enzyme (EC 2.4.1.18): amylopectin = amylopectin containing alpha-1,6-glucosidic linkages
   note: natural substrates, polymer
   ids: BRENDA BS420294
- 1,4-alpha-glucan branching enzyme (EC 2.4.1.18): starch = starch containing alpha-1,6-glucosidic linkages
   note: natural substrates, generic
   ids: BRENDA BS421522
- NDP-glycosyltransferase (EC 2.4.1.384): an NDP-glycose + an acceptor = a glycosylated acceptor + NDP
   note: natural substrates, generic
   ids: BRENDA BR53286
- dTDP-Rha:alpha-D-Man-(1->3)-alpha-D-Gal diphosphoundecaprenol alpha-1,2-rahmnosyltransferase (EC 2.4.1.381): dTDP-beta-L-rhamnose + alpha-D-Man-(1->2)-alpha-D-Man-(1->3)-alpha-D-Gal-PP-Und = dTDP + alpha-L-Rha-(1->2)-alpha-D-Man-(1->2)-alpha-D-Man-(1->3)-alpha-D-Gal-PP-Und
   note: natural substrates
   ids: BRENDA BR53238
- cyanidin 3-O-[2-O-(2-O-(sinapoyl)-beta-D-xylosyl) 6-O-(p-coumaroyl)-beta-D-glucoside] 5-O-[6-O-(malonyl)-beta-D-glucoside] 4-O-beta-D-glucosyltransferase (acyl-glucose) (EC 2.4.1.B70): delphinidin 3-rutinoside-7-(6-(p-hydroxybenzoyl)-glucoside) + p-hydroxybenzoyl-glucose = delphinidin 3-rutinoside-7-(6-(4-(glucosyl)-oxybenzoyl)-glucoside) + 4-hydroxybenzol
   note: natural substrates
   ids: BRENDA BS457149
- 1,4-alpha-glucan branching enzyme (EC 2.4.1.18): glycogen = glycogen containing alpha-1,6-glucosidic linkages
   note: natural substrates, generic
   ids: BRENDA BS454397
- 1,4-alpha-glucan branching enzyme (EC 2.4.1.18): potato amylopectin type III = potato amylopectin type III containing alpha-1,6-glucosidic linkages
   note: natural substrates
   ids: BRENDA BS454468
- 1,4-alpha-glucan branching enzyme (EC 2.4.1.18): soluble starch = soluble starch containing alpha-1,6-glucosidic linkages
   note: natural substrates
   ids: BRENDA BS454645
- soyasapogenol B glucuronide arabinosyltransferase (EC 2.4.1.B81): UDP-alpha-L-arabinose + soyasapogenol B 3-O-beta-D-rhamnoside = UDP + soyasaponin Az
   note: natural substrates
   ids: BRENDA BR53154
- isomaltosyltransferase (EC 2.4.1.387): isomaltosyl maltooligosaccharide + an isomaltosyl residue = alpha-isomaltosyl-(1->/3)-alpha-isomaltosyl-(1->/4)-maltooligosaccharide
   note: natural substrates
   ids: BRENDA BS461625
- glycoprotein 3-alpha-L-fucosyltransferase (EC 2.4.1.214): GDP-alpha-L-fucose + Galbeta1-4GlcNAc-R = GDP + Galbeta1-4[Fucalpha1-3]GlcNAc-R
   note: natural substrates, generic
   ids: BRENDA BS378676
- sordaricin 6-deoxyaltrosyltransferase (EC 2.4.1.353): ADP-6-deoxy-alpha-D-altrose + sordaricin = 4'-O-demethylsordarin + ADP
   note: natural substrates
   ids: BRENDA BS442258
- glucosylglycerol-phosphate synthase (EC 2.4.1.213): ADP-glucose + sn-glycerol 3-phosphate = 2-(beta-D-glucosyl)-sn-glycerol 3-phosphate + ADP
   note: natural substrates
   ids: BRENDA BS260678
- alpha-1,4-glucan-protein synthase (ADP-forming) (EC 2.4.1.113): ADP-glucose + protein = ADP + alpha-D-glucosyl-protein-serine
   note: natural substrates, protein
   ids: BRENDA BR44143
- 4-hydroxy-3-methoxybenzyl alcohol alpha-D-glucosyltransferase (EC 2.4.1.B65): vanillyl alcohol + maltose = 4-hydroxy-3-methoxybenzyl alpha-D-glucopyranoside + D-glucose
   note: natural substrates
   ids: BRENDA BR51203
- 4-alpha-glucanotransferase (EC 2.4.1.25): maltodextrin + maltose = maltooligosaccharides
   note: natural substrates, generic, polymer
   ids: BRENDA BS322549
- 1,4-alpha-glucan 6-alpha-glucosyltransferase (EC 2.4.1.24): 3 maltose = isomaltose + panose + alpha-D-glucopyranose
   note: natural substrates
   ids: BRENDA BR44205
- 6G-fructosyltransferase (EC 2.4.1.243): 4 1-kestose = sucrose + 1G-kestotetraose + 6G-kestotetraose + H2O
   note: natural substrates
   ids: BRENDA BS406986
- cellulose synthase (GDP-forming) (EC 2.4.1.29): GDP-alpha-D-glucose + [(1->4)-beta-D-glucosyl]n = GDP + [(1->4)-beta-D-glucosyl]n+1
   note: natural substrates, generic, polymer
   ids: BRENDA BR44210
- xyloglucan:xyloglucosyl transferase (EC 2.4.1.207): 2 Xylalpha(1-6)Glcbeta(1-4)(Xylalpha(1-6))Glcbeta(1-4))(Xylalpha(1-6))Glcbeta(1-4)(Xylalpha(1-6))Glcbeta(1-4)Glc = Xylalpha(1-6)Glcbeta(1-4)(Xylalpha(1-6))Glc + Xylalpha(1-6))Glcbeta(1-4)(Xylalpha(1-6))Glcbeta(1-4)Glcbeta(1-4)(Xylalpha(1-6))Glcbeta(1-4)(Xylalpha(1-6))Glcbeta(1-4))(Xylalpha(1-6))Glcbeta(1-4)(Xylalpha(1-6))Glcbeta(1-4)Glc
   note: natural substrates
   ids: BRENDA BR47403
- beta-mannosylphosphodecaprenol-mannooligosaccharide 6-mannosyltransferase (EC 2.4.1.199): mannosylphosphodecaprenol + 1,6-alpha-D-mannooligosaccharides = decaprenol phosphate + 1,6-alpha-D-mannosyl-1,6-alpha-D-mannooligosaccharides
   note: natural substrates, polymer
   ids: BRENDA BS355078
- oligosaccharide 4-alpha-D-glucosyltransferase (EC 2.4.1.161): (Glcalpha(1-4))n + (Glcalpha(1-4))m = (Glcalpha(1-4))n-1 + (Glcalpha(1-4))m+1
   note: natural substrates, generic, polymer
   ids: BRENDA BR44167
- 1,4-alpha-glucan branching enzyme (EC 2.4.1.18): potato amylose = potato amylose containing alpha-1,6-glucosidic linkages
   note: natural substrates, generic
   ids: BRENDA BS454469
- cyanidin 3-O-[2-O-(2-O-(sinapoyl)-beta-D-xylosyl) 6-O-(p-coumaroyl)-beta-D-glucoside] 5-O-[6-O-(malonyl)-beta-D-glucoside] 4-O-beta-D-glucosyltransferase (acyl-glucose) (EC 2.4.1.B70): 1-O-(4-coumaroyl)-beta-D-glucose + cyanidin 3-O-[2-O-(2-O-(sinapoyl)-beta-D-xylosyl)-6-O-(6-(4-coumaroyl))-beta-D-glucoside] 5-O-[6-O-(malonyl)-beta-D-glucoside] = 4-coumarate + cyanidin 3-O-[2-O-(2-O-(sinapoyl)-beta-D-xylosyl)-6-O-(6-(4-O-beta-D-glucosyl)-4-coumaroyl)-beta-D-glucoside] 5-O-[6-O-(malonyl)-beta-D-glucoside]
   note: natural substrates
   ids: BRENDA BR51671
- dolichyl-phosphate-mannose-protein mannosyltransferase (EC 2.4.1.109): dolichyl beta-D-mannosyl phosphate + L-threonyl-[protein] = dolichyl phosphate + 3-O-(alpha-D-mannosyl)-L-threonyl-[protein]
   note: natural substrates, polymer
   ids: BRENDA BR47532
- dolichyl-phosphate-mannose-protein mannosyltransferase (EC 2.4.1.109): dolichyl beta-D-mannosyl phosphate + L-seryl-[protein] = dolichyl phosphate + 3-O-(alpha-D-mannosyl)-L-seryl-[protein]
   note: natural substrates, polymer
   ids: BRENDA BR52117